A compound

[Properties]
  Formula: C16H8N2O4
  Exact mass: 292.0484
  Mol weight: 292.2457

The compound described above: 3,9-Dinitrofluoranthene
KEGG compound C19235

[Cross-references]
  CAS: 22506-53-2
  PubChem: 124489907
  ChEBI: 82324
